Relations of Homo sapiens Clonidine in Comparative Toxicogenomics Database, through Pathway Commons

Clonidine is used to produce 4-Hydroxyclonidine.